pentose phosphate pathway (non-oxidative branch) I

Organism: Arabidopsis thaliana
Source: AraCyc PMN 17

Identifier: NONOXIPENT-PWY
Pathway class: Pentose Phosphate Pathways
Part of: pentose phosphate pathway
References: PMID 12753973, 19744161

Summary:
Supporting evidence for this pathway in Arabidopsis thaliana col: This pathway is on the list of Common Viridiplantae Pathways (CVP) generated for the COMET project, which includes pathways that are thought to be present in all or most Viridiplantae species including algae. All UPP pathways are automatically imported into databases regardless of Pathologic predictions. Summary from MetaCyc: General Background The common glycolysis pathway, used by most organisms for the catabolism of glucose and related sugars, can be regarded as both an energy-producing catabolic pathway and an anabolic pathway, producing pyruvate, which can be converted to acetyl-CoA by EC 1.2.1.104. While acetyl-CoA can be fed to the TCA cycle for further energy production, it is also used as a biosynthestic precursor for many types of biomolecules (e.g. fatty acids). However, glycolysis is unable to produce 5-carbon sugars such as D-ribose, which are essential for the biosynthesis of DNA and RNA, neither can it form the 4-carbon sugar D-erythrose 4-phosphate, a precursor of aromatic amino acids and pyridoxal 5'-phosphate, or the 7-carbon sugar D-sedoheptulose 7-phosphate, a precursor for lipid A. The pentose phosphate pathway is an alternative way of oxidizing glucose that is targeted at anabolic reactions. The pathway fulfills two anabolic roles: it produces NADPH, making it a major source of reducing equivalents for biosynthetic reactions, and it produces C4, C5, and C7 sugars [PMID 13129245, 13174590, 14790817, 14285485]. About This Pathway The pentose phosphate pathway is an important member of central metabolism, as it supplies three of the 13 precursor metabolites (compounds needed for the biosyntheses): D-ribose 5-phosphate, D-sedoheptulose 7-phosphate, and D-erythrose 4-phosphate. For convenience, the pentose phosphate pathway is commonly divided into its preliminary oxidative portion and the subsequent non-oxidative portion. The unidirectional oxidative branch fulfills two roles of the pathway - it produces a pentose sugar (D-ribulose 5-phosphate) from the hexose β-D-glucose 6-phosphate, and it produces two equivalents of NADPH in the process. The non-oxidative branch of composed of a series of rearrangements catalyzed by an isomerase, an epimerase, a transketolase, and a transaldolase, involving a C3 compound (D-glyceraldehyde 3-phosphate), a C4 compound (D-erythrose 4-phosphate), C5 compounds (D-ribulose 5-phosphate, D-xylulose 5-phosphate, and D-ribose 5-phosphate), a C6 compound (β-D-fructofuranose 6-phosphate), and a C7 compound (D-sedoheptulose 7-phosphate). Unlike the oxidative branch, the non-oxidative branch is fully reversible, allowing for different molecules to enter the pathway at different stages and be transformed to any other intermediate in this branch. No energy or reducing power is produced by the non-oxidative branch - it's sole purpose is carbon rearrangements. It should be noted that due to its reversibility, the non-oxidative branch also participates in the catabolism of pentoses (see D-xylose degradation I). In prokaryotes and animals the pentose phosphate pathway takes place in the cytosol, the same location as glycolysis. In plants, the oxidative part of the pathway also takes place in plastids.

Reactions in order:
1. D-ribulose 5-phosphate <=> D-xylulose 5-phosphate (EC 5.1.3.1; RIBULP3EPIM-RXN)
   enzyme: ribulose-phosphate 3-epimerase, encoded by AT1G63290, AT5G61410, AT3G01850
2. D-ribulose 5-phosphate <=> D-ribose 5-phosphate (EC 5.3.1.6; RIB5PISOM-RXN)
   enzyme: ribose-5-phosphate isomerase, encoded by AT3G04790, AT1G71100, AT2G01290, AT5G44520, AT3G04880
3. D-ribose 5-phosphate + D-xylulose 5-phosphate <=> D-sedoheptulose 7-phosphate + D-glyceraldehyde 3-phosphate (EC 2.2.1.1; 1TRANSKETO-RXN)
   enzyme: transketolase, encoded by AT3G60750, AT2G45290
   follows step 1
4. D-sedoheptulose 7-phosphate + D-glyceraldehyde 3-phosphate <=> β-D-fructofuranose 6-phosphate + D-erythrose 4-phosphate (EC 2.2.1.2; TRANSALDOL-RXN)
   enzyme: transaldolase, encoded by AT1G12230, AT2G45290, AT5G13420
5. D-erythrose 4-phosphate + D-xylulose 5-phosphate <=> β-D-fructofuranose 6-phosphate + D-glyceraldehyde 3-phosphate (EC 2.2.1.1; 2TRANSKETO-RXN)
   enzyme: transketolase, encoded by AT3G60750

Genes (12): AT1G63290, RPE, AT3G01850, EMB3119, RSW10, RPI2, AT5G44520, DRT102, AT3G60750, AT2G45290, AT1G12230, TRA2
